Compound: 5,10-Dihydrophenazine-1-carboxylate
KEGG compound C20981

## Properties
  Formula: C13H10N2O2
  Exact mass: 226.0742
  Mol weight: 226.23

## Reactions
  Dimethylallyl diphosphate + 5,10-Dihydrophenazine-1-carboxylate <=> Diphosphate + 9-(Dimethylallyl)-5,10-dihydrophenazine-1-carboxylate (R10966, EC 2.5.1.121)
  (1R)-1,4,5,10-Tetrahydrophenazine-1-carboxylate + Oxygen <=> 5,10-Dihydrophenazine-1-carboxylate + Hydrogen peroxide (R11492, EC 1.10.3.16)
  (10aS)-10,10a-Dihydrophenazine-1-carboxylate <=> 5,10-Dihydrophenazine-1-carboxylate (R11576)
  5,10-Dihydrophenazine-1-carboxylate + Oxygen <=> Phenazine-1-carboxylate + Hydrogen peroxide (R11577)

## Pathways
  Phenazine biosynthesis (map00405)
  Metabolic pathways (map01100)
  Biosynthesis of secondary metabolites (map01110)

## Modules
  Pyocyanine biosynthesis, chorismate => pyocyanine (M00835)

## Cross-references
  PubChem: 254741440
